MDM36 (SGD:S000006287)
Organism: Saccharomyces cerevisiae S288C
Type: Gene Ontology causal activity model

Annotated activities:
- MDM36 has no recorded molecular function [GO_REF:0000015]
- MDM36 acts in mitochondrion organization [PMID 11907266]
- MDM36 acts in mitochondrial fission [PMID 20505073]
- MDM36 acts in mitochondrion inheritance [PMID 23641071]
Other statements:
- MDM36 (located in cytoplasm) [PMID 20505073]
- MDM36 (located in mitochondrion) [PMID 20505073]